A compound

## Properties
- Formula: C45H70N7O19P3S
- Exact mass: 1137.3660
- Mol weight: 1138.06

## Reactions
- 3-Oxochol-4,22-dien-24-oyl-CoA + H2O <=> this compound (R13469)
- this compound + NAD+ <=> 3,22-Dioxochol-4-en-24-oyl-CoA + NADH + H+ (R13470, EC 1.1.1.-)

## Pathways
- Steroid degradation (map00984)
- Microbial metabolism in diverse environments (map01120)

This compound is (22S)-Hydroxy-3-oxochol-4-en-24-oyl-CoA.
KEGG compound C23015

## Cross-references
- PubChem: 507530374
